Organism: Homo sapiens
Source: miRTarBase
Content: experimentally tested microRNA to target interactions; genes are those of the organism named

Weak evidence from HITS-CLIP, PMID 19536157 (1):
PET117

Weak evidence from HITS-CLIP, PMID 23313552 (1):
- CD209 (CD209 molecule)

Weak evidence from HITS-CLIP, PMID 23824327 (3):
NACC2, MIB1, YIPF4

Weak evidence from PAR-CLIP, PMID 22012620 (1):
- PATZ1 (POZ/BTB and AT hook containing zinc finger 1)

Weak evidence from PAR-CLIP, PMID 26701625 (3):
ACACA LUZP1 MTMR3

Weak evidence from PAR-CLIP, PMID 27292025 (1):
GIPC1

microRNA: hsa-miR-4636
